Reaction: 5,10-Methenyltetrahydrofolyl-[Glu](5) + ADP + phosphate = 5-Formyltetrahydrofolyl-[Glu](5) + ATP
Not balanced or not checked.
Compounds:
- 5,10-Methenyltetrahydrofolyl-[Glu](5) (MNXM166516; sabiorkM:25210)
- ADP (MNXM40333; chebi:456216), C10H12N5O10P2, charge -3, SMILES NC1=NC=NC2=C1N=CN2[C@@H]1O[C@H](COP(=O)([O-])OP(=O)([O-])[O-])[C@@H](O)[C@H]1O
- phosphate (MNXM9; chebi:43474), HO4P, charge -2, SMILES [H]OP(=O)([O-])[O-]
- 5-Formyltetrahydrofolyl-[Glu](5) (MNXM166550; sabiorkM:25171)
- ATP (MNXM3; chebi:30616), C10H12N5O13P3, charge -4, SMILES NC1=NC=NC2=C1N=CN2[C@@H]1O[C@H](COP(=O)([O-])OP(=O)([O-])OP(=O)([O-])[O-])[C@@H](O)[C@H]1O

The same reaction in each source database:
- SABIO-RK: ATP + 5-Formyltetrahydrofolyl-[Glu](5) = ADP + Phosphate + 5,10-Methenyltetrahydrofolyl-[Glu](5)

Names: 5-formyltetrahydrofolate cyclo-ligase
EC numbers: 6.3.3.2 (5-formyltetrahydrofolate cyclo-ligase)
Source identifiers: SABIO-RK 10366
MetaNetX MNXR129653
